Pathway: 2-deoxy-D-ribose 1-phosphate degradation
Organism: Escherichia coli (strain K12)

Class: Carbohydrate degradation

Sub-pathway: D-glyceraldehyde 3-phosphate and acetaldehyde from 2-deoxy-alpha-D-ribose 1-phosphate
Step 1 of 2: Phosphopentomutase, gene deoB (b4383), UniProt P0A6K6, EC 5.4.2.7
  2-deoxy-alpha-D-ribose 1-phosphate = 2-deoxy-D-ribose 5-phosphate [RHEA:27658] PMID:1089430, PMID:4992818
  alpha-D-ribose 1-phosphate = D-ribose 5-phosphate [RHEA:18793] PMID:1089430, PMID:4992818
  Cofactors: Mn(2+), Co(2+)
  Regulation: Inhibited by a number of metal ions, including Cu(2+), Cd(2+), Zn(2+), Fe(3+), Ca(2+) or Fe(2+) (PubMed:4992818). Is also inhibited approximately 85% by 50 mM sulfate and 95% by 50 mM phosphate (PubMed:4992818).
  Location: Cytoplasm
  Evidence for the pathway: curator inference (PMID:4992818)
Step 2 of 2: Deoxyribose-phosphate aldolase, gene deoC (b4381), UniProt P0A6L0, EC 4.1.2.4
  2-deoxy-D-ribose 5-phosphate = D-glyceraldehyde 3-phosphate + acetaldehyde [RHEA:12821] PMID:11598300, PMID:17905878, PMID:6749498
  Location: Cytoplasm
  Function: Catalyzes a reversible aldol reaction between acetaldehyde and D-glyceraldehyde 3-phosphate to generate 2-deoxy-D-ribose 5-phosphate (PubMed:11598300, PubMed:17905878, PubMed:6749498). Can also catalyze the double aldol condensation of three acetaldehyde molecules, leading to the formation of 2,4,6-trideoxyhexose (Ref.5).
  Evidence for the pathway: curator inference
